sinigrin
Type: natural product

Targets:
- TAS2R16 [TAS2R16] (agonist; human; PMID 20022913)
- TAS2R38 [TAS2R38] (agonist; human; PMID 20022913)